# Cobalamin regulon

Organism: Ralstonia metallidurans CH34
Source: RegPrecise 3
Regulator type: RNA regulatory element
Size: 7 genes in 1 operons
Method: comparative genomics reconstruction; positions are relative to the first gene's start codon

Regulated operons:
- btuB-btuC-btuD-btuR-cobT-cobS-cobC. Element: TACACTCGCCCCCGT... at -260 (score 45.1). Genes: btuB (Rmet_2789): Outer membrane vitamin B12 receptor BtuB; btuC (Rmet_2788): Vitamin B12 ABC transporter, permease component BtuC; btuD (Rmet_2787): Vitamin B12 ABC transporter, ATPase component BtuD; btuR (Rmet_2786): Cob(I)alamin adenosyltransferase (EC 2.5.1.17); cobT (Rmet_2785): Nicotinate-nucleotide--dimethylbenzimidazole phosphoribosyltransferase (EC 2.4.2.21); cobS (Rmet_2784): Cobalamin synthase; cobC (Rmet_2783): Alpha-ribazole-5'-phosphate phosphatase (EC 3.1.3.73).

Biological process: Cobalamin biosynthesis
Effector: Adenosylcobalamin
Regulator family: RF00174
Regulog: Cobalamin - Ralstonia
